Reaction: androstane-3,17-diol + NADP(+) = 5beta-dihydrotestosterone + H(+) + NADPH
Mass and charge balanced.

The same reaction in each source database:
- SABIO-RK: H+ + NADPH + 5beta-Androstane-17beta-ol-3-one = NADP+ + Androstanediol

Names: prostaglandin-F synthase; 3alpha-hydroxysteroid dehydrogenase (Re-specific); 3alpha-hydroxysteroid 3-dehydrogenase (Si-specific)
EC numbers: 1.1.1.188 (prostaglandin-F synthase); 1.1.1.213 (3alpha-hydroxysteroid dehydrogenase (Re-specific)); 1.1.1.50 (3alpha-hydroxysteroid 3-dehydrogenase (Si-specific))
Source identifiers: SABIO-RK 10109
MetaNetX MNXR129449
